JI-38
Rattus norvegicus, Comparative Toxicogenomics Database, MeSH C420262

Interactions in context:
- JI-38 inhibits the reaction [Sodium Glutamate results in decreased secretion of GH1 protein] (PMID 10718930)
- JI-38 inhibits the reaction [Sodium Glutamate results in decreased secretion of IGF1 protein] (PMID 10718930)
